Drug: Nitrafudam hydrochloride (USAN)
KEGG drug D05178

Properties:
Formula: C11H9N3O3. HCl
Exact mass: 267.0411
Mol weight: 267.67

Efficacy:
Antidepressant

Cross-references:
CAS: 57666-60-1
PubChem: 47206902
LigandBox: D05178
NIKKAJI: J244.904H
